Circadian rhythm enabled by fbxl3a Drer
Organism: Danio rerio
Type: Gene Ontology causal activity model

Activities:
1. activity of fbxl3a [PMID 35216494]
   is causally upstream of or within circadian rhythm [PMID 35216494]
2. activity of fbxl3a [PMID 35216494]
   is causally upstream of or within circadian sleep/wake cycle [PMID 35216494]
Other statements:
- circadian rhythm
- circadian sleep/wake cycle
- fbxl3a
- molecular_function

Gene products: fbxl3a